MNXR136015: fatty acid synthase (n-C26:0)

Reaction: malonyl-CoA (MNXM1106093) + 3 H(+) (MNXM1) + tetracosanoate (MNXM3297) + 2 NADPH (MNXM738702) = CO2 (MNXM13) + hexacosanoate (MNXM1833) + 2 NADP(+) (MNXM5) + CoA (MNXM727276) + H2O (WATER)
Mass and charge balanced.
Compounds:
- malonyl-CoA (MNXM1106093; chebi:57384), C24H33N7O19P3S, charge -5, SMILES CC(C)(COP(=O)([O-])OP(=O)([O-])OC[C@H]1O[C@@H](N2C=NC3=C2N=CN=C3N)[C@H](O)[C@@H]1OP(=O)([O-])[O-])[C@@H](O)C(=O)NCCC(=O)NCCSC(=O)CC(=O)[O-]
- H(+) (MNXM1; mnx:PROTON), H, charge 1, SMILES [H+]
- tetracosanoate (MNXM3297; chebi:31014), C24H47O2, charge -1, SMILES CCCCCCCCCCCCCCCCCCCCCCCC(=O)[O-]
- NADPH (MNXM738702; chebi:57783), C21H26N7O17P3, charge -4, SMILES NC(=O)C1=CN([C@@H]2O[C@H](COP(=O)([O-])OP(=O)([O-])OC[C@H]3O[C@@H](N4C=NC5=C4N=CN=C5N)[C@H](OP(=O)([O-])[O-])[C@@H]3O)[C@@H](O)[C@H]2O)C=CC1
- CO2 (MNXM13; chebi:16526), CO2, charge 0, SMILES O=C=O
- hexacosanoate (MNXM1833; chebi:31013), C26H51O2, charge -1, SMILES CCCCCCCCCCCCCCCCCCCCCCCCCC(=O)[O-]
- NADP(+) (MNXM5; chebi:58349), C21H25N7O17P3, charge -3, SMILES NC(=O)C1=CC=C[N+]([C@@H]2O[C@H](COP(=O)([O-])OP(=O)([O-])OC[C@H]3O[C@@H](N4C=NC5=C4N=CN=C5N)[C@H](OP(=O)([O-])[O-])[C@@H]3O)[C@@H](O)[C@H]2O)=C1
- CoA (MNXM727276; chebi:57287), C21H32N7O16P3S, charge -4, SMILES CC(C)(COP(=O)([O-])OP(=O)([O-])OC[C@H]1O[C@@H](N2C=NC3=C2N=CN=C3N)[C@H](O)[C@@H]1OP(=O)([O-])[O-])[C@@H](O)C(=O)NCCC(=O)NCCS
- H2O (WATER; mnx:WATER), H2O, charge 0, SMILES [H]O[H]

The same reaction in each source database:
- ModelSEED rxn09423 (fatty acid synthase (n-C26:0); FAS260): 2 NADPH + 3 H+ + Malonyl-CoA + tetracosanoate = H2O + 2 NADP + CoA + CO2 + hexacosanoate
